Dctpp1 (MGI:MGI:1913672)
Organism: Mus musculus
Type: Gene Ontology causal activity model

Annotated activities:
- Dctpp1 has identical protein binding; input Dctpp1 [PMID 17320107]
- Dctpp1 has pyrimidine deoxyribonucleotide binding [PMID 17320107]
- Dctpp1 has pyrophosphatase activity [PMID 17320107]